EC 6.2.1.19: long-chain-fatty-acid-protein ligase (BRENDA)
Reaction: ATP + a long-chain fatty acid + [protein]-L-cysteine = AMP + diphosphate + a [protein]-S-(long-chain-acyl)-L-cysteine
Class: Ligases > Forming carbon-sulfur bonds > Acid-thiol ligases
Synonyms: Acyl-protein synthetase, synthetase, acyl protein, Acyl protein synthetase, long-chain-fatty-acid-luciferin-component ligase
MetaCyc pathways: bacterial bioluminescence

Wall, L.; Meighen, E.A. Subunit structure of the fatty acid reductase complex from Photobacterium phosphoreum (1986), Biochemistry, 25, 4315-4321.
Organisms: Photobacterium phosphoreum
Protein: together with acyl-CoA reductase, EC 1.2.1.50, and acyl-transferase, the acyl-protein synthetase forms the fatty acid reductase complex. The molar ratio of these enzymes in the complex is: 1.0:1.0:0.5
Substrates and products: ATP + myristic acid + protein -> AMP + diphosphate + myristoyl-protein thiolester
Metals and ions: Mg2+ (required for formation of acyl-AMP)
Subunits: monomer (1 * 45000, SDS-PAGE)
Molecular weight: 450000, MW of the fatty acid reductase complex, gel filtration; 45000 Da (1 * 45000, SDS-PAGE); 66000 Da (gel filtration)

Rodriguez, A.; Meighen, E. Fatty acyl-AMP as an intermediate in fatty acid reduction to aldehyde in luminescent bacteria (1985), J. Biol. Chem., 260, 771-774.
Organisms: Photobacterium phosphoreum
Substrates and products: ATP + myristic acid + protein -> AMP + diphosphate + myristoyl-protein thiolester (fatty acyl-AMP intermediate is directly formed, adenylated enzyme intermediate is not part of the mechanism)

Rodriguez, A.; Wall, L.; Riendeau, D.; Meighen, E. Fatty acid acylation of proteins in bioluminescent bacteria (1983), Biochemistry, 22, 5604-5611.
Organisms: Photobacterium phosphoreum
Substrates and products: ATP + myristic acid + protein -> AMP + diphosphate + myristoyl-protein thiolester
Subunits: two polypeptides of MW 34000 and MW 50000 being involved in the acyl-protein synthetase activity are identified. Acylation of the 50000 MW polypeptide alone occurs at a low rate. The rate and level of acylation are greatly stimulated by the addition of either the 34000 MW polypeptide or by the 58000 MW acyl-CoA reductase

Riendeau, D.; Rodriguez, A.; Meighen, E. Resolution of the fatty acid reductase from Photobacterium phosphoreum into acyl protein synthetase and acyl-CoA reductase activities. Evidence for an enzyme complex (1982), J. Biol. Chem., 257, 6908-6915.
Organisms: Photobacterium phosphoreum
Protein: fatty acid reductase is a complex containing at least two functional components: the acyl protein synthetase and a acyl-CoA reductase
Natural substrates and products: the enzyme complex is involved in the reduction of fatty acids to aldehydes in luminescent bacteria
Substrates and products: ATP + myristic acid + protein -> AMP + diphosphate + myristoyl-protein thiolester

Rodriguez, A.; Wall, L.; Raptis, S.; Zarkadas, C.G.; Meighen, E. Different sites for fatty acid activation and acyl transfer by the synthetase subunit of fatty acid reductase: acylation of a cysteinyl residue (1988), Biochim. Biophys. Acta, 964, 266-275.
Organisms: Photobacterium phosphoreum
Substrates and products: ATP + myristic acid + protein -> AMP + diphosphate + myristoyl-protein thiolester
Molecular weight: 52000 Da (calculation from amino acid composition)

Lin, J.W.; Chao, Y.F.; Weng, S.F. Nucleotide sequence and functional analysis of the luxE gene encoding acyl-protein synthetase of the lux operon from Photobacterium leiognathi (1996), Biochem. Biophys. Res. Commun., 228, 764-773.
Organisms: Aliivibrio fischeri, Photobacterium leiognathi, Photobacterium phosphoreum, Photorhabdus luminescens, Vibrio harveyi
Molecular weight: 43130 Da (calculation from nucleotide sequence) [Photobacterium leiognathi]